Platelet PAR1 with SOCE (BioModels MODEL1807190001)

Publication: PMID 25627921

Mathematical model of platelet intracellular signaling network
Publication: Compartmentalized calcium signaling triggers subpopulation formation upon platelet activation through PAR1. | Sveshnikova AN, Ataullakhanov FI, Panteleev MA | Molecular bioSystems , 4/ 2015 , Volume 11 , Issue 4 , pages: 1052-1060 , PubMed ID: 25627921 | Physics Department, Moscow State University, 1-2 Leninskie gory, GSP-1, 119991, Moscow, Russia. | Blood platelets need to undergo activation to carry out their function of stopping bleeding. Different activation degrees lead to a stepped hierarchy of responses: ability to aggregate, granule release, and, in a fraction of platelets, phosphatidylserine (PS) exposure. This suggests the existence of decision-making mechanisms in the platelet intracellular signaling network. To identify and investigate them, we developed a computational model of PAR1-stimulated platelet signal transduction that included a minimal set of major players in the calcium signaling network. The model comprised three intracellular compartments: cytosol, dense tubular system (DTS) and mitochondria and extracellular space. Computer simulations showed that the stable resting state of platelets is maintained via a balance between calcium pumps and leaks through the DTS and plasma membranes. Stimulation of PAR1 induced oscillations in the cytosolic calcium concentrations, in good agreement with experimental observations. Further increase in the agonist level activated the mitochondrial uniporter leading to calcium uptake by mitochondria, which caused the collapse of mitochondrial membrane potential in a fraction of platelets leading to the PS exposure. The formation of this subpopulation was shown to be a stochastic process determined by the small number of activated PAR1 receptors and by heterogeneity in the number of ion pumps. These results demonstrate how a gradual increase of the activation degree can be converted into a stepped response hierarchy ultimately leading to formation of two distinct subpopulations from an initially homogeneous population.

Compartments: cytosol (size 3e-15); DTS (size 1.5e-15); Mit (size 3e-16); plasma membrane (size 6e-13)

Species
- Ca_cyt: symbol species_1; in cytosol; initial 3.9e-17
- IP3: symbol species_2; in cytosol; initial 1.5e-16
- IP3Ra: symbol species_3; in cytosol; initial 7.30637e-17
- IP3Ri1: symbol species_4; in cytosol; initial 1.09596e-16
- IP3Ri2: symbol species_5; in cytosol; initial 0
- IP3Rn: symbol species_6; in cytosol; initial 9.13296e-16
- IP3Ro: symbol species_7; in cytosol; initial 7.30637e-16
- IP3Rs: symbol species_8; in cytosol; initial 0
- Ca_prp: symbol species_9; in cytosol; initial 6e-12; fixed
- delta_psi: symbol species_10; in cytosol; initial 4.161e-13
- so_1: in cytosol; initial 3e-15
- so: in cytosol; initial 0
- Ca_dts: symbol species_11; in DTS; initial 1.5e-12
- stim: in DTS; initial 0
- stimCa: in DTS; initial 1.5e-15
- Ca_mit: symbol species_12; in Mit; initial 3e-17
- Tcl: symbol species_13; in Mit; initial 3e-16
- Top: symbol species_14; in Mit; initial 0
- PAR1AP: symbol species_15; in plasma membrane; initial 6e-11; fixed. 1 uM of agonist = 2.5 nM of thrombin
- PAR: symbol species_16; in plasma membrane; initial 3.6e-15
- PAR*: symbol species_17; in plasma membrane; initial 0
- PAR*Gq: symbol species_18; in plasma membrane; initial 0
- PAR*GqGDP: symbol species_19; in plasma membrane; initial 0
- PAR*GqGTP: symbol species_20; in plasma membrane; initial 0
- PIP2: symbol species_21; in plasma membrane; initial 1.2e-10
- PLC: symbol species_22; in plasma membrane; initial 3.6e-15
- PLCGqGDP: symbol species_23; in plasma membrane; initial 0
- PLCGqGTP: symbol species_24; in plasma membrane; initial 0
- PLCGqGTPPIP2: symbol species_25; in plasma membrane; initial 0
- GDP: symbol species_26; in plasma membrane; initial 0
- GqGDP: symbol species_27; in plasma membrane; initial 2.58e-15
- GqGTP: symbol species_28; in plasma membrane; initial 0
- GTP: symbol species_29; in plasma membrane; initial 6e-13

Reactions
1. IP3R binding IP3 fw: IP3Rn + IP3 => IP3Ro
   modifier: Ca_cyt (lowers the rate)
   rate = compartment_1 * function_1(species_6 / compartment_1, species_2 / compartment_1, k2, parameter_2, l4, species_1 / compartment_1, parameter_1, species_7 / compartment_1, km2, lm4, parameter_3)
   with k2 = 37.4, l4 = 1.7, km2 = 0, lm4 = 0
2. IP3R activation fw: IP3Ro + Ca_cyt => IP3Ra
   rate = compartment_1 * function_2(species_7 / compartment_1, k4, parameter_3, l6, species_1 / compartment_1, species_3 / compartment_1, parameter_1, km4, lm6)
   with k4 = 4, l6 = 4707, km4 = 0, lm6 = 0
3. IP3R closing fw: IP3Ro => IP3Rs
   modifier: Ca_cyt (lowers the rate)
   rate = compartment_1 * function_3(species_7 / compartment_1, k3, parameter_3, species_1 / compartment_1, species_8 / compartment_1, km3)
   with k3 = 0.11, km3 = 0
4. Ca2 release from DTS: Ca_dts => Ca_cyt
   rate = function_4(parameter_9, parameter_10, C, parameter_8, species_11 / compartment_2, species_1 / compartment_1)
   with C = 3.125e+07
5. Ca2 leak across PM: Ca_prp => Ca_cyt
   rate = compartment_1 * function_4(parameter_40, B, C, Po, species_9 / compartment_1, species_1 / compartment_1)
   with B = 0.1, C = 0.1, Po = 0.1
6. SERCA3a: Ca_cyt => Ca_dts
   rate = function_5(species_1 / compartment_1, Shalve, parameter_20, h)
   with Shalve = 1.1, h = 1.8
7. SERCA2b: Ca_cyt => Ca_dts
   rate = function_5(species_1 / compartment_1, Shalve, parameter_14, h)
   with Shalve = 0.27, h = 1.7
8. Uniporter_cyt: Ca_cyt => (nothing)
   rate = compartment_1 * function_6(parameter_26, b, c, d, compartment_1)
   with b = 1, c = 1, d = 1
9. Exchanger_mit: Ca_mit => (nothing)
   rate = compartment_3 * function_6(parameter_16, parameter_22, c, d, compartment_3)
   with c = 1, d = 1
10. Leak from mitochondria: Ca_mit => Ca_cyt
   rate = k1 * species_12 / compartment_3
   with k1 = 0
11. Exchanger_cyt: (nothing) => Ca_cyt
   rate = compartment_1 * function_6(parameter_16, b, c, d, compartment_1)
   with b = 1, c = 1, d = 1
12. Uniporter_mit: (nothing) => Ca_mit
   rate = compartment_3 * function_6(parameter_26, b, parameter_22, d, compartment_3)
   with b = 1, d = 1
13. PMCA: Ca_cyt => Ca_prp
   rate = compartment_1 * function_5(species_1 / compartment_1, Shalve, parameter_42, h)
   with Shalve = 0.05, h = 2
14. NCX_PM: Ca_cyt => Ca_prp
   rate = compartment_1 * function_7(parameter_29)
15. PTP delta psi: delta_psi => (nothing)
   rate = compartment_1 * function_8(parameter_33, parameter_36, c)
   with c = -1
16. Degradation of PAR*: PAR* => (nothing)
   rate = k1 * species_17
   with k1 = 20
17. PAR* release GqGTP: PAR*GqGTP => PAR* + GqGTP
   rate = k1 * species_20
   with k1 = 2
18. GqGTP into GqGDP: GqGTP => GqGDP
   rate = k1 * species_28
   with k1 = 0.02
19. GTP hydrolysis by PLC: PLCGqGTP => PLCGqGDP
   rate = k1 * species_24
   with k1 = 15
20. PIP2 into IP3: PLCGqGTPPIP2 => PLCGqGTP + IP3
   rate = function_9(k, compartment_4, species_25 / compartment_4)
   with k = 320
21. Jhleak: delta_psi => (nothing)
   rate = compartment_1 * function_8(parameter_38, parameter_36, c)
   with c = 1
22. Exchanger_delta_psi: delta_psi => (nothing)
   rate = compartment_1 * function_8(parameter_16, parameter_36, c)
   with c = 1
23. Uniporter_delta_psi: delta_psi => (nothing)
   rate = compartment_1 * function_8(parameter_26, parameter_36, c)
   with c = 2
24. Jhres: (nothing) => delta_psi
   rate = compartment_1 * function_8(parameter_37, parameter_36, c)
   with c = 1
25. Ca2 leak from DTS: Ca_dts => Ca_cyt
   rate = function_4(A, parameter_10, C, Po, species_11 / compartment_2, species_1 / compartment_1)
   with A = 1600, C = 1, Po = 1
26. IP3R inhibition (forward): IP3Rn + Ca_cyt => IP3Ri1
   rate = compartment_1 * function_10(species_6 / compartment_1, parameter_4, parameter_1, parameter_6, species_1 / compartment_1, parameter_2)
27. IP3R inhibition (backward): IP3Ri1 => IP3Rn + Ca_cyt
   rate = compartment_1 * function_11(species_4 / compartment_1, parameter_5, parameter_7)
28. IP3R inhibition 2 (forward): IP3Ra + Ca_cyt => IP3Ri2
   rate = compartment_1 * function_12(species_3 / compartment_1, parameter_4, parameter_1, parameter_6, species_1 / compartment_1)
29. IP3R inhibition 2 (backward): IP3Ri2 => IP3Ra + Ca_cyt
   rate = compartment_1 * function_13(species_5 / compartment_1, parameter_5, parameter_7)
30. Opening of PTP (forward): Top => Tcl
   rate = parameter_31 * species_14
31. Opening of PTP (backward): Tcl => Top
   rate = parameter_30 * species_13
32. PAR activation (forward): PAR + PAR1AP => PAR*
   rate = k1 * species_16 * species_15 / compartment_4
   with k1 = 0.075
33. PAR activation (backward): PAR* => PAR + PAR1AP
   rate = k1 * species_17
   with k1 = 0.001
34. PAR* bind Gq (forward): PAR* + GqGDP => PAR*GqGDP
   rate = k1 * species_17 * species_27 / compartment_4
   with k1 = 100
35. PAR* bind Gq (backward): PAR*GqGDP => PAR* + GqGDP
   rate = k1 * species_19
   with k1 = 1
36. PAR*Gq release GDP (forward): PAR*GqGDP => PAR*Gq + GDP
   rate = k1 * species_19
   with k1 = 5
37. PAR*Gq release GDP (backward) (backward): PAR*Gq + GDP => PAR*GqGDP
   rate = k1 * species_18 * species_26 / compartment_4
   with k1 = 1
38. PAR*Gq bind GTP (forward): PAR*Gq + GTP => PAR*GqGTP
   rate = k1 * species_18 * species_29 / compartment_4
   with k1 = 1
39. PAR*Gq bind GTP (backward): PAR*GqGTP => PAR*Gq + GTP
   rate = k1 * species_20
   with k1 = 0.1
40. PLC bind GqGTP (forward): PLC + GqGTP => PLCGqGTP
   rate = k1 * species_22 * species_28 / compartment_4
   with k1 = 500
41. PLC binds GqGTP (backward): PLCGqGTP => PLC + GqGTP
   rate = k1 * species_24
   with k1 = 5
42. PLC release GqGDP (forward): PLCGqGDP => PLC + GqGDP
   rate = k1 * species_23
   with k1 = 100000
43. PLC release GqGDP (backward): PLC + GqGDP => PLCGqGDP
   rate = k1 * species_22 * species_27 / compartment_4
   with k1 = 0.0001
44. PLC bind PIP2 (forward): PLCGqGTP + PIP2 => PLCGqGTPPIP2
   rate = k1 * species_24 * species_21 / compartment_4
   with k1 = 1000
45. PLC bind PIP2 (backward): PLCGqGTPPIP2 => PLCGqGTP + PIP2
   rate = k1 * species_25
   with k1 = 1
46. PIP2 into IP3 stationary (backward): IP3 => PIP2
   rate = function_9(k, compartment_4, species_2 / compartment_1)
   with k = 0.17
47. PIP2 into IP3 stationary (forward): PIP2 => IP3
   rate = function_9(k, compartment_4, species_21 / compartment_4)
   with k = 1.8e-05
48. IP3R closing bw: IP3Rs => IP3Ro
   rate = k1 * species_8
   with k1 = 29.8
49. IP3R activation bw: IP3Ra => IP3Ro + Ca_cyt
   modifier: Ca_cyt
   rate = compartment_1 * function_14(species_3 / compartment_1, parameter_1, km4, lm6, species_1 / compartment_1)
   with km4 = 0.54, lm6 = 11.4
50. IP3R binding IP3 bw: IP3Ro => IP3Rn + IP3
   modifier: Ca_cyt (raises the rate)
   rate = compartment_1 * function_15(species_7 / compartment_1, km2, lm4, species_1 / compartment_1, parameter_3)
   with km2 = 1.4, lm4 = 2.5
51. soce Activation of SO: so_1 => so
   modifier: stim (raises the rate)
   rate = compartment_1 * Mass_action_with_modifier(a, so_1 / compartment_1, stim / compartment_2)
   with a = 1.226
52. soce desactivation of Stim: stimCa => stim + 3 Ca_dts
   rate = k1 * stimCa
   with k1 = 2.535
53. soce desactivation of SO: so => so_1
   rate = k1 * so
   with k1 = 0.06774
54. soce activation of stim: stim + 3 Ca_dts => stimCa
   rate = k1 * stim * (species_11 / compartment_2)^3
   with k1 = 6.663e-06
55. soce Store operated calcium entry _my: Ca_prp => Ca_cyt
   rate = compartment_1 * function_4(A, so_val, C, Po, species_9 / compartment_1, species_1 / compartment_1)
   with A = 115.943, C = 1, Po = 1

Rules and equations
- compartment_3 = parameter_19 * 1e-16
- parameter_29 = parameter_41 * species_1 / compartment_1 * (species_1 / compartment_1 + 1)^3 / ((species_1 / compartment_1 + 1)^4 + 50)
- parameter_8 = ((0.9 * species_3 / compartment_1 + 0.1 * species_7 / compartment_1) / (species_3 / compartment_1 + species_7 / compartment_1 + species_4 / compartment_1 + species_5 / compartment_1 + species_6 / compartment_1 + species_8 / compartment_1))^4
- parameter_10 = compartment_1
- so_val = so / compartment_1
- parameter_9 = species_3 / compartment_1 + species_4 / compartment_1 + species_5 / compartment_1 + species_6 / compartment_1 + species_7 / compartment_1 + species_8 / compartment_1
- parameter_13 = species_2 / compartment_1 * 1e-06 * parameter_43 * compartment_1
- parameter_14 = compartment_1 * parameter_12
- parameter_20 = compartment_1 * parameter_12 * parameter_18
- parameter_23 = 0.0385 / 60 * compartment_3 * parameter_21 * species_1 / compartment_1 / ((species_1 / compartment_1)^2 + 0.07^2) * (species_10 / compartment_1 - 13)^3 / (124^3 + (species_10 / compartment_1 - 13)^3)
- parameter_27 = 96.485 * species_10 / compartment_1 / (8.31 * 310)
- parameter_25 = 2 * parameter_27 * (species_1 / compartment_1 - species_12 / compartment_3 * exp((-2) * parameter_27)) / (1 - exp((-2) * parameter_27))
- parameter_26 = parameter_15 * parameter_23 * parameter_25
- parameter_31 = 100 / 60 * 10^(-2) / (10^(-2) + 3.2 * 10^(-2)) / (1 + exp((-1) * (species_10 / compartment_1 - 90)))
- parameter_32 = exp((110 - species_10 / compartment_1) / 20)
- parameter_30 = (species_12 / compartment_3)^4 / ((species_12 / compartment_3)^4 + 5^4) * 1 / parameter_34 * parameter_32
- parameter_33 = parameter_28 * 3e-06 / 60 * parameter_21 * compartment_3 * species_14 / compartment_3 * parameter_27 * (10^(-1) * exp((-1) * parameter_27) - 10^(-1) * exp(parameter_27)) / (1 - exp((-1) * parameter_27))
- parameter_35 = 96.485 * (species_10 / compartment_1 - parameter_24) / (8.31 * 310)
- parameter_16 = parameter_17 * 1 / 60 * 0.025 * exp(0.5 * parameter_35) / ((1 + 9.4 / 30)^3 * (1 + 3 / (species_12 / compartment_3))) * compartment_3 * parameter_21
- parameter_36 = 1 / (1.45 * 1e-06 * compartment_3 * parameter_21)
- parameter_37 = 0.05 * 0.1 * parameter_21 * compartment_3
- parameter_38 = parameter_39 * compartment_3 * parameter_21 * 10^(-7.6) * exp(parameter_27)

Functions
- function_7(v) = v
- function_5(substrate, Shalve, V, h) = V * substrate^h / (Shalve^h + substrate^h)
- function_3(IP3Ro, k3, L5, Ca, IP3Rs, km3) = IP3Ro * k3 * L5 / (L5 + Ca) - IP3Rs * km3
- function_4(A, B, C, Po, ca1, ca2) = A * B * C * Po * 8.31 * 310 / (2 * 96485) * ln(ca1 / ca2)
- function_1(IP3Rn, IP3, k2, L3, l4, Ca, L1, IP3Ro, km2, lm4, L5) = IP3Rn * IP3 * (k2 * L3 + l4 * Ca) / (L3 + Ca * (1 + L3 / L1)) - IP3Ro * (km2 + lm4 * Ca) / (1 + Ca / L5)
- function_2(IP3Ro, k4, L5, l6, Ca, IP3Ra, L1, km4, lm6) = IP3Ro * (k4 * L5 + l6) * Ca / (L5 + Ca) - IP3Ra * L1 * (km4 + lm6) / (L1 + Ca)
- function_6(a, b, c, d, V) = a * b * c * d / V
- function_8(a, b, c) = a * b * c
- function_14(IP3Ra, L1, km4, lm6, Ca) = IP3Ra * L1 * (km4 + lm6) / (L1 + Ca)
- function_15(IP3Ro, km2, lm4, Ca, L5) = IP3Ro * (km2 + lm4 * Ca) / (1 + Ca / L5)
- function_9(k, V, s) = k * V * s
- Mass_action_with_modifier(a, b, mod) = a * b * mod
- function_10(IP3Rn, k1, L1, l2, Ca, L3) = IP3Rn * (k1 * L1 + l2) * Ca / (L1 + Ca * (1 + L1 / L3))
- function_11(IP3Ri1, km1, lm2) = IP3Ri1 * (km1 + lm2)
- function_12(IP3Rn, k1, L1, l2, Ca) = IP3Rn * (k1 * L1 + l2) * Ca / (L1 + Ca)
- function_13(IP3Ri1, km1, lm2) = IP3Ri1 * (km1 + lm2)

Parameters
parameter_1 (L1) = 0.12; parameter_2 (L3) = 0.025; parameter_3 (L5) = 54.7; parameter_4 (k1_IP3R) = 0.64; parameter_5 (km1_IP3R) = 0.04; parameter_6 (l2_IP3R) = 1.7; parameter_7 (lm2_IP3R) = 0.8; parameter_11 (IP3R_num) = 1100; parameter_12 (SERCA_number) = 60000; parameter_15 (UNI_number) = 0.1; parameter_17 (NCX_number) = 1; parameter_18 (alpha) = 1
parameter_19 (nm) = 3; parameter_21 (Density_mit_prot) = 1e+06; parameter_22 (fm) = 0.003; parameter_24 (delta_psi_offset) = 91; parameter_28 (PTP_number) = 40000; parameter_34 (PTP_ca_sensitivity) = 1; parameter_39 (Hydrogen_leak_permeab) = 1000; parameter_40 (k_PM_leak) = 853.306; parameter_41 (NCX_PM_number) = 50; parameter_42 (V_for_PMCA) = 6; parameter_43 (Avogadro) = 6.02214e+23; lag_time = 0
par1ap_add = 0

Initial assignments
- species_3 = 0.4 * species_6 / compartment_1 / 5 * compartment_1
- species_4 = 0.6 * species_6 / compartment_1 / 5 * compartment_1
- species_6 = 1000000 * parameter_11 / (2 * parameter_43 * compartment_1) * compartment_1
- species_7 = 4 * species_6 / compartment_1 / 5 * compartment_1